Dihydrolipoyl transacetylase E2 (AT21758p, muc, UniProt Q9VM13)

Organism: not recorded
EC: 2.3.1.12

Reactions catalysed
S-Acetyldihydrolipoamide-E + Coenzyme A => Dihydrolipoamide + Acetyl-CoA